# mannosyltransferase
KEGG ortholog K14340
EC: 2.4.1.-

## Pathways
Lipoarabinomannan (LAM) biosynthesis (map00571)
Metabolic pathways (map01100)

## Functional classification
KEGG Orthology (KO) > Brite Hierarchies > Protein families: metabolism > Glycosyltransferases
Glycosyltransferases > Polysaccharide > Bacterial polysaccharide (excluding LPS)

## Genes in model organisms
Mycobacterium tuberculosis H37Rv: Rv1635c

## Cross-references
COG: COG5305

## References
Dinadayala P et al. Genetic basis for the synthesis of the immunomodulatory mannose caps of lipoarabinomannan in Mycobacterium tuberculosis. J Biol Chem 281:20027-35 (2006) doi:10.1074/jbc.M603395200
